Cobalt
Sus scrofa, Comparative Toxicogenomics Database, MeSH D003035

Cobalt binds to protein:
- GNRH1 (PMID 15833593)

Cobalt results in increased activity of protein:
- LTA4H (PMID 21670530)

Interactions in context:
- [Cobalt binds to GNRH1 protein] which results in increased abundance of Cyclic AMP (PMID 15833593)
- [Cobalt binds to GNRH1 protein] which results in increased secretion of LHB protein (PMID 15833593)
